LY 255283
Cavia porcellus, Comparative Toxicogenomics Database, MeSH C063823

Interactions in context:
- LY 255283 analog binds to and results in decreased activity of LTB4R protein (PMID 7473568)
- LY 255283 analog inhibits the reaction [Leukotriene B4 binds to and results in increased activity of LTB4R protein] (PMID 7473568)
- LY 255283 binds to and results in decreased activity of LTB4R protein (PMID 7473568)
- LY 255283 inhibits the reaction [Leukotriene B4 binds to and results in increased activity of LTB4R protein] (PMID 7473568)

Effects on cell and tissue processes:
- LY 255283 analog inhibits the reaction [Leukotriene B4 results in increased positive regulation of smooth muscle contraction], in Lung (PMID 7473568)
- LY 255283 inhibits the reaction [Leukotriene B4 results in increased positive regulation of smooth muscle contraction], in Lung (PMID 7473568)
